Organism: Chromobacterium violaceum (strain ATCC 12472 / DSM 30191 / JCM 1249 / CCUG 213 / NBRC 12614 / NCIMB 9131 / NCTC 9757 / MK)

Sub-pathway: (S)-malate from fumarate
Step 1 of 1: Fumarate hydratase class II, gene fumC (CV_1120), UniProt Q7NZ02, EC 4.2.1.2
  (S)-malate = fumarate + H2O [RHEA:12460]
  Location: Cytoplasm
  Evidence for the pathway: by sequence model

Sub-pathway: succinate from succinyl-CoA (ligase route)
Step 1 of 1: Succinate--CoA ligase [ADP-forming] subunit beta, gene sucC (CV_1075), UniProt Q7NZ47, EC 6.2.1.5
  succinyl-CoA + ADP + phosphate => succinate + ATP + CoA [RHEA:17661]
  succinyl-CoA + GDP + phosphate => GTP + succinate + CoA [RHEA:22120]
  Cofactors: Mg(2+)
  Function: Succinyl-CoA synthetase functions in the citric acid cycle (TCA), coupling the hydrolysis of succinyl-CoA to the synthesis of either ATP or GTP and thus represents the only step of substrate-level phosphorylation in the TCA. The beta subunit provides nucleotide specificity of the enzyme and binds the substrate succinate, while the binding sites for coenzyme A and phosphate are found in the alpha subunit.
  Evidence for the pathway: by sequence model

Pathway: tricarboxylic acid cycle (carbohydrate metabolism) in Chromobacterium violaceum (strain ATCC 12472 / DSM 30191 / JCM 1249 / CCUG 213 / NBRC 12614 / NCIMB 9131 / NCTC 9757 / MK).
